MEH1 (SGD:S000001715)
GO-CAM causal activity model. Organism: Saccharomyces cerevisiae S288C.

Annotated activities:
- MEH1 has no recorded molecular function [GO_REF:0000015]
- MEH1 acts in vacuolar acidification [PMID 15885099]
- MEH1 acts in microautophagy [PMID 15989961]
- MEH1 acts in protein localization to vacuole (input SLM4) [PMID 26206314]
Other statements:
- MEH1 (located in cytosol) [PMID 26928762]
- MEH1 (located in fungal-type vacuole membrane) [PMID 19748353]
- MEH1 (located in late endosome membrane) [PMID 16732272]
- MEH1 (part of Ragulator complex) [PMID 16732272]